Oxidative stress-induced damage of IDE and BVR-A is associated with development of brain insulin resistance
The Interplay Among Oxidative Stress, Brain Insulin Resistance and AMPK Dysfunction Contribute to Neurodegeneration in Type 2 Diabetes and Alzheimer Disease. Eugenio Barone, et al. Free Radic Biol Med. ;176:16-33. PMC8595768, F3

Mitochondria impairment results in increased levels of ROS/RNS that are able to damage proteins and lipids within cells. In particular, increased 3-NT modifications of BVR-A occur in AD brain and are responsible for reduced BVR-A activation and scaffold protein function. Such events result in the hyper-activation of IRS1 upstream in the pathway and in reduced activation of Akt downstream from IRS1. Moreover, the oxidative modification of BVR-A results in reduced ability for BVR-A to favor the AMPK-mediated inhibition of mTOR. As consequence, the hyper-activation of mTOR occurs and is responsible for the inhibition of IRS1 and thus the development of brain insulin resistance. Likewise, ROS/RNS elevation leads to the nitrosylation and consequent inhibition of IDE causing this enzyme not to contribute to Aβ degradation. In turn, increased Aβ levels lead to IR downregulation thereby reducing the pool of IR available at the plasma membrane to bind insulin. In parallel, increased Aβ levels further contribute to mitochondrial damage and increased ROS/RNS production. Arrows represent stimulation; lines represent inhibition. See text for more details.

Text mining of the figure suggests these Homo sapiens genes: IDE, GSK3B, PDK1, MTOR
